# OpuC ABC transporter, permease protein, OpuCD (opuCD, PA3888)

Organism: Pseudomonas aeruginosa PAO1
Location: Cytoplasmic Membrane
General function: transport, glycine betaine transport, cellular hyperosmotic salinity response, amino-acid betaine transport
Specific function: carnitine transmembrane transporter activity

## Gene Ontology
Component: membrane; transmembrane transporter complex; ATP-binding cassette (ABC) transporter complex, substrate-binding subunit-containing
Function: carnitine transmembrane transporter activity
Process: transport; glycine betaine transport; cellular hyperosmotic salinity response; amino-acid betaine transport